Organism: Saccharomyces cerevisiae S288c
Source: YEASTRACT+
Targets: 1 genes: 0 with DNA binding evidence, 1 with expression evidence, 0 with both
Sign: positive means that the factor raises the gene's expression

RT-PCR - wt vs TF mutant (indirect evidence; PMID 39285615). Strain W303-1a. Condition: SC medium (cell cycle). Genes positively regulated (1):
SRL3

Regulon: PHO85 regulon
Systematic name: YPL031C
Product: cyclin-dependent serine/threonine-protein kinase PHO85
